LINC01719 (Homo sapiens): relations recorded in Comparative Toxicogenomics Database

LINC01719 is affected by S-(1,2-dichlorovinyl)-L-cysteine [PMID 35811015]; doxorubicin [PMID 29803840]; silicon dioxide [PMID 34973136].